MNXR183225: reaction in the MetaNetX namespace

Reaction: L-idopyranuronic acid + (GlcA)2(GlcN)1(GlcNAc)1(S)3 = (GlcA)2(GlcN)1(GlcNAc)1(LIdoA)1(S)3 + H2O
Not balanced or not checked.
Compounds:
- L-idopyranuronic acid (MNXM163836; chebi:47903), C6H10O7, charge 0, SMILES O=C(O)[C@@H]1OC(O)[C@H](O)[C@@H](O)[C@@H]1O
- (GlcA)2(GlcN)1(GlcNAc)1(S)3 (MNXM174054; seedM:cpd21728)
- (GlcA)2(GlcN)1(GlcNAc)1(LIdoA)1(S)3 (MNXM174051; seedM:cpd21727)
- H2O (WATER; mnx:WATER), H2O, charge 0, SMILES [H]O[H]

The same reaction in each source database:
- ModelSEED rxn39869: H2O + (GlcA)2(GlcN)1(GlcNAc)1(LIdoA)1(S)3 = L-Iduronic acid + (GlcA)2(GlcN)1(GlcNAc)1(S)3
